Pathway figure: Catalytic enantioselective 1,6-conjugate additions of propargyl and allyl groups
Paper: Catalytic enantioselective 1,6-conjugate additions of propargyl and allyl groups. Fanke Meng, et al. Nature. 2016 Sep 15;537(7620):387-393. PMC5161616, Figure 3

Caption: a, The pathway through which 1,6-addition products may be generated by a multicomponent process involving a dienoate, an allene and B2(pin)2. b, Preliminary experiment with an achiral NHC–Cu complex demonstrates that, although inefficient, reactions are exceptionally γ-, group- and 1,6-selective. Screening studies to identify an effective chiral catalyst indicates that a different NHC ligand is optimal for these transformations (vs. propargyl additions). c, The alternative approach entailing initial synthesis of a diboryl reagent leads to lower enantioselectivity. d, The catalytic protocol has considerable scope. Abbreviations: pin, pinacolato; TBS, tert-butyldimethylsilyl.Reactions were performed under N2 under the conditions shown for synthesis of rac-12a (Fig. 3b). Conversions, propargyl:allenyl, 1,6-:1,4-addition and diastereomeric ratios (d.r.) were measured by analysis of 1H NMR spectra of unpurified mixtures; the variance of values estimated to be <±2%. Yields correspond to isolated and purified products and represent an average of at least three runs (±5%). Ketone 12k was obtained after oxidative work-up. See the for experimental details and spectroscopic analyses.
